Reaction: ATP + Coenzyme A + 4-Hydroxyphenylacetate <-> Diphosphate + AMP + 4-Hydroxyphenylacetyl-CoA (SABIO-RK)
Pathways: Tyrosine metabolism
KEGG Reaction: R02699